Curated chemical-gene interactions, Comparative Toxicogenomics Database (part 18 of 24)
Organism: Homo sapiens

- [NOG protein co-treated with the compound co-treated with dorsomorphin co-treated with 4-(5-benzo(1,3)dioxol-5-yl-4-pyridin-2-yl-1H-imidazol-2-yl)benzamide] results in decreased expression of STK39 mRNA (PMID 27188386)
- [NOG protein co-treated with the compound co-treated with dorsomorphin co-treated with 4-(5-benzo(1,3)dioxol-5-yl-4-pyridin-2-yl-1H-imidazol-2-yl)benzamide] results in decreased expression of STOM mRNA (PMID 27188386)
- [NOG protein co-treated with the compound co-treated with dorsomorphin co-treated with 4-(5-benzo(1,3)dioxol-5-yl-4-pyridin-2-yl-1H-imidazol-2-yl)benzamide] results in decreased expression of STON1 mRNA (PMID 27188386)
- [NOG protein co-treated with the compound co-treated with dorsomorphin co-treated with 4-(5-benzo(1,3)dioxol-5-yl-4-pyridin-2-yl-1H-imidazol-2-yl)benzamide] results in decreased expression of STOX1 mRNA (PMID 27188386)
- [NOG protein co-treated with the compound co-treated with dorsomorphin co-treated with 4-(5-benzo(1,3)dioxol-5-yl-4-pyridin-2-yl-1H-imidazol-2-yl)benzamide] results in decreased expression of STRBP mRNA (PMID 27188386)
- [NOG protein co-treated with the compound co-treated with dorsomorphin co-treated with 4-(5-benzo(1,3)dioxol-5-yl-4-pyridin-2-yl-1H-imidazol-2-yl)benzamide] results in decreased expression of STXBP1 mRNA (PMID 27188386)
- [NOG protein co-treated with the compound co-treated with dorsomorphin co-treated with 4-(5-benzo(1,3)dioxol-5-yl-4-pyridin-2-yl-1H-imidazol-2-yl)benzamide] results in decreased expression of STYX mRNA (PMID 27188386)
- [NOG protein co-treated with the compound co-treated with dorsomorphin co-treated with 4-(5-benzo(1,3)dioxol-5-yl-4-pyridin-2-yl-1H-imidazol-2-yl)benzamide] results in decreased expression of SUCLG2 mRNA (PMID 27188386)
- [NOG protein co-treated with the compound co-treated with dorsomorphin co-treated with 4-(5-benzo(1,3)dioxol-5-yl-4-pyridin-2-yl-1H-imidazol-2-yl)benzamide] results in decreased expression of SULF1 mRNA (PMID 27188386)
- [NOG protein co-treated with the compound co-treated with dorsomorphin co-treated with 4-(5-benzo(1,3)dioxol-5-yl-4-pyridin-2-yl-1H-imidazol-2-yl)benzamide] results in decreased expression of SUV39H2 mRNA (PMID 27188386)
- [NOG protein co-treated with the compound co-treated with dorsomorphin co-treated with 4-(5-benzo(1,3)dioxol-5-yl-4-pyridin-2-yl-1H-imidazol-2-yl)benzamide] results in decreased expression of SYCE2 mRNA (PMID 27188386)
- [NOG protein co-treated with the compound co-treated with dorsomorphin co-treated with 4-(5-benzo(1,3)dioxol-5-yl-4-pyridin-2-yl-1H-imidazol-2-yl)benzamide] results in decreased expression of SYN2 mRNA (PMID 27188386)
- [NOG protein co-treated with the compound co-treated with dorsomorphin co-treated with 4-(5-benzo(1,3)dioxol-5-yl-4-pyridin-2-yl-1H-imidazol-2-yl)benzamide] results in decreased expression of SYNCRIP mRNA (PMID 27188386)
- [NOG protein co-treated with the compound co-treated with dorsomorphin co-treated with 4-(5-benzo(1,3)dioxol-5-yl-4-pyridin-2-yl-1H-imidazol-2-yl)benzamide] results in decreased expression of SYNGR3 mRNA (PMID 27188386)
- [NOG protein co-treated with the compound co-treated with dorsomorphin co-treated with 4-(5-benzo(1,3)dioxol-5-yl-4-pyridin-2-yl-1H-imidazol-2-yl)benzamide] results in decreased expression of SYT11 mRNA (PMID 27188386)
- [NOG protein co-treated with the compound co-treated with dorsomorphin co-treated with 4-(5-benzo(1,3)dioxol-5-yl-4-pyridin-2-yl-1H-imidazol-2-yl)benzamide] results in decreased expression of SYT13 mRNA (PMID 27188386)
- [NOG protein co-treated with the compound co-treated with dorsomorphin co-treated with 4-(5-benzo(1,3)dioxol-5-yl-4-pyridin-2-yl-1H-imidazol-2-yl)benzamide] results in decreased expression of SYT6 mRNA (PMID 27188386)
- [NOG protein co-treated with the compound co-treated with dorsomorphin co-treated with 4-(5-benzo(1,3)dioxol-5-yl-4-pyridin-2-yl-1H-imidazol-2-yl)benzamide] results in decreased expression of SYT9 mRNA (PMID 27188386)
- [NOG protein co-treated with the compound co-treated with dorsomorphin co-treated with 4-(5-benzo(1,3)dioxol-5-yl-4-pyridin-2-yl-1H-imidazol-2-yl)benzamide] results in decreased expression of TAC3 mRNA (PMID 27188386)
- [NOG protein co-treated with the compound co-treated with dorsomorphin co-treated with 4-(5-benzo(1,3)dioxol-5-yl-4-pyridin-2-yl-1H-imidazol-2-yl)benzamide] results in decreased expression of TAF1B mRNA (PMID 27188386)
- [NOG protein co-treated with the compound co-treated with dorsomorphin co-treated with 4-(5-benzo(1,3)dioxol-5-yl-4-pyridin-2-yl-1H-imidazol-2-yl)benzamide] results in decreased expression of TAF4B mRNA (PMID 27188386)
- [NOG protein co-treated with the compound co-treated with dorsomorphin co-treated with 4-(5-benzo(1,3)dioxol-5-yl-4-pyridin-2-yl-1H-imidazol-2-yl)benzamide] results in decreased expression of TAF5L mRNA (PMID 27188386)
- [NOG protein co-treated with the compound co-treated with dorsomorphin co-treated with 4-(5-benzo(1,3)dioxol-5-yl-4-pyridin-2-yl-1H-imidazol-2-yl)benzamide] results in decreased expression of TAF8 mRNA (PMID 27188386)
- [NOG protein co-treated with the compound co-treated with dorsomorphin co-treated with 4-(5-benzo(1,3)dioxol-5-yl-4-pyridin-2-yl-1H-imidazol-2-yl)benzamide] results in decreased expression of TAF9B mRNA (PMID 27188386)
- [NOG protein co-treated with the compound co-treated with dorsomorphin co-treated with 4-(5-benzo(1,3)dioxol-5-yl-4-pyridin-2-yl-1H-imidazol-2-yl)benzamide] results in decreased expression of TAFA5 mRNA (PMID 27188386)
- [NOG protein co-treated with the compound co-treated with dorsomorphin co-treated with 4-(5-benzo(1,3)dioxol-5-yl-4-pyridin-2-yl-1H-imidazol-2-yl)benzamide] results in decreased expression of TAOK1 mRNA (PMID 27188386)
- [NOG protein co-treated with the compound co-treated with dorsomorphin co-treated with 4-(5-benzo(1,3)dioxol-5-yl-4-pyridin-2-yl-1H-imidazol-2-yl)benzamide] results in decreased expression of TAPT1-AS1 mRNA (PMID 27188386)
- [NOG protein co-treated with the compound co-treated with dorsomorphin co-treated with 4-(5-benzo(1,3)dioxol-5-yl-4-pyridin-2-yl-1H-imidazol-2-yl)benzamide] results in decreased expression of TAS2R14 mRNA (PMID 27188386)
- [NOG protein co-treated with the compound co-treated with dorsomorphin co-treated with 4-(5-benzo(1,3)dioxol-5-yl-4-pyridin-2-yl-1H-imidazol-2-yl)benzamide] results in decreased expression of TASOR mRNA (PMID 27188386)
- [NOG protein co-treated with the compound co-treated with dorsomorphin co-treated with 4-(5-benzo(1,3)dioxol-5-yl-4-pyridin-2-yl-1H-imidazol-2-yl)benzamide] results in decreased expression of TBC1D15 mRNA (PMID 27188386)
- [NOG protein co-treated with the compound co-treated with dorsomorphin co-treated with 4-(5-benzo(1,3)dioxol-5-yl-4-pyridin-2-yl-1H-imidazol-2-yl)benzamide] results in decreased expression of TBC1D30 mRNA (PMID 27188386)
- [NOG protein co-treated with the compound co-treated with dorsomorphin co-treated with 4-(5-benzo(1,3)dioxol-5-yl-4-pyridin-2-yl-1H-imidazol-2-yl)benzamide] results in decreased expression of TBC1D31 mRNA (PMID 27188386)
- [NOG protein co-treated with the compound co-treated with dorsomorphin co-treated with 4-(5-benzo(1,3)dioxol-5-yl-4-pyridin-2-yl-1H-imidazol-2-yl)benzamide] results in decreased expression of TBL1XR1 mRNA (PMID 27188386)
- [NOG protein co-treated with the compound co-treated with dorsomorphin co-treated with 4-(5-benzo(1,3)dioxol-5-yl-4-pyridin-2-yl-1H-imidazol-2-yl)benzamide] results in decreased expression of TCEA2 mRNA (PMID 27188386)
- [NOG protein co-treated with the compound co-treated with dorsomorphin co-treated with 4-(5-benzo(1,3)dioxol-5-yl-4-pyridin-2-yl-1H-imidazol-2-yl)benzamide] results in decreased expression of TCEAL2 mRNA (PMID 27188386)
- [NOG protein co-treated with the compound co-treated with dorsomorphin co-treated with 4-(5-benzo(1,3)dioxol-5-yl-4-pyridin-2-yl-1H-imidazol-2-yl)benzamide] results in decreased expression of TCEAL3 mRNA (PMID 27188386)
- [NOG protein co-treated with the compound co-treated with dorsomorphin co-treated with 4-(5-benzo(1,3)dioxol-5-yl-4-pyridin-2-yl-1H-imidazol-2-yl)benzamide] results in decreased expression of TCF3 mRNA (PMID 27188386)
- [NOG protein co-treated with the compound co-treated with dorsomorphin co-treated with 4-(5-benzo(1,3)dioxol-5-yl-4-pyridin-2-yl-1H-imidazol-2-yl)benzamide] results in decreased expression of TCFL5 mRNA (PMID 27188386)
- [NOG protein co-treated with the compound co-treated with dorsomorphin co-treated with 4-(5-benzo(1,3)dioxol-5-yl-4-pyridin-2-yl-1H-imidazol-2-yl)benzamide] results in decreased expression of TDRD3 mRNA (PMID 27188386)
- [NOG protein co-treated with the compound co-treated with dorsomorphin co-treated with 4-(5-benzo(1,3)dioxol-5-yl-4-pyridin-2-yl-1H-imidazol-2-yl)benzamide] results in decreased expression of TDRKH mRNA (PMID 27188386)
- [NOG protein co-treated with the compound co-treated with dorsomorphin co-treated with 4-(5-benzo(1,3)dioxol-5-yl-4-pyridin-2-yl-1H-imidazol-2-yl)benzamide] results in decreased expression of TEF mRNA (PMID 27188386)
- [NOG protein co-treated with the compound co-treated with dorsomorphin co-treated with 4-(5-benzo(1,3)dioxol-5-yl-4-pyridin-2-yl-1H-imidazol-2-yl)benzamide] results in decreased expression of TEKT2 mRNA (PMID 27188386)
- [NOG protein co-treated with the compound co-treated with dorsomorphin co-treated with 4-(5-benzo(1,3)dioxol-5-yl-4-pyridin-2-yl-1H-imidazol-2-yl)benzamide] results in decreased expression of TERF1 mRNA (PMID 27188386)
- [NOG protein co-treated with the compound co-treated with dorsomorphin co-treated with 4-(5-benzo(1,3)dioxol-5-yl-4-pyridin-2-yl-1H-imidazol-2-yl)benzamide] results in decreased expression of TESC mRNA (PMID 27188386)
- [NOG protein co-treated with the compound co-treated with dorsomorphin co-treated with 4-(5-benzo(1,3)dioxol-5-yl-4-pyridin-2-yl-1H-imidazol-2-yl)benzamide] results in decreased expression of TESMIN mRNA (PMID 27188386)
- [NOG protein co-treated with the compound co-treated with dorsomorphin co-treated with 4-(5-benzo(1,3)dioxol-5-yl-4-pyridin-2-yl-1H-imidazol-2-yl)benzamide] results in decreased expression of TET1 mRNA (PMID 27188386)
- [NOG protein co-treated with the compound co-treated with dorsomorphin co-treated with 4-(5-benzo(1,3)dioxol-5-yl-4-pyridin-2-yl-1H-imidazol-2-yl)benzamide] results in decreased expression of TEX15 mRNA (PMID 27188386)
- [NOG protein co-treated with the compound co-treated with dorsomorphin co-treated with 4-(5-benzo(1,3)dioxol-5-yl-4-pyridin-2-yl-1H-imidazol-2-yl)benzamide] results in decreased expression of TFDP2 mRNA (PMID 27188386)
- [NOG protein co-treated with the compound co-treated with dorsomorphin co-treated with 4-(5-benzo(1,3)dioxol-5-yl-4-pyridin-2-yl-1H-imidazol-2-yl)benzamide] results in decreased expression of TFRC mRNA (PMID 27188386)
- [NOG protein co-treated with the compound co-treated with dorsomorphin co-treated with 4-(5-benzo(1,3)dioxol-5-yl-4-pyridin-2-yl-1H-imidazol-2-yl)benzamide] results in decreased expression of TGFBI mRNA (PMID 27188386)
- [NOG protein co-treated with the compound co-treated with dorsomorphin co-treated with 4-(5-benzo(1,3)dioxol-5-yl-4-pyridin-2-yl-1H-imidazol-2-yl)benzamide] results in decreased expression of TGIF2 mRNA (PMID 27188386)
- [NOG protein co-treated with the compound co-treated with dorsomorphin co-treated with 4-(5-benzo(1,3)dioxol-5-yl-4-pyridin-2-yl-1H-imidazol-2-yl)benzamide] results in decreased expression of THAP9 mRNA (PMID 27188386)
- [NOG protein co-treated with the compound co-treated with dorsomorphin co-treated with 4-(5-benzo(1,3)dioxol-5-yl-4-pyridin-2-yl-1H-imidazol-2-yl)benzamide] results in decreased expression of THBS4 mRNA (PMID 27188386)
- [NOG protein co-treated with the compound co-treated with dorsomorphin co-treated with 4-(5-benzo(1,3)dioxol-5-yl-4-pyridin-2-yl-1H-imidazol-2-yl)benzamide] results in decreased expression of THEM4 mRNA (PMID 27188386)
- [NOG protein co-treated with the compound co-treated with dorsomorphin co-treated with 4-(5-benzo(1,3)dioxol-5-yl-4-pyridin-2-yl-1H-imidazol-2-yl)benzamide] results in decreased expression of THNSL1 mRNA (PMID 27188386)
- [NOG protein co-treated with the compound co-treated with dorsomorphin co-treated with 4-(5-benzo(1,3)dioxol-5-yl-4-pyridin-2-yl-1H-imidazol-2-yl)benzamide] results in decreased expression of THRA mRNA (PMID 27188386)
- [NOG protein co-treated with the compound co-treated with dorsomorphin co-treated with 4-(5-benzo(1,3)dioxol-5-yl-4-pyridin-2-yl-1H-imidazol-2-yl)benzamide] results in decreased expression of THY1 mRNA (PMID 27188386)
- [NOG protein co-treated with the compound co-treated with dorsomorphin co-treated with 4-(5-benzo(1,3)dioxol-5-yl-4-pyridin-2-yl-1H-imidazol-2-yl)benzamide] results in decreased expression of TIGD7 mRNA (PMID 27188386)
- [NOG protein co-treated with the compound co-treated with dorsomorphin co-treated with 4-(5-benzo(1,3)dioxol-5-yl-4-pyridin-2-yl-1H-imidazol-2-yl)benzamide] results in decreased expression of TIMELESS mRNA (PMID 27188386)
- [NOG protein co-treated with the compound co-treated with dorsomorphin co-treated with 4-(5-benzo(1,3)dioxol-5-yl-4-pyridin-2-yl-1H-imidazol-2-yl)benzamide] results in decreased expression of TINCR mRNA (PMID 27188386)
- [NOG protein co-treated with the compound co-treated with dorsomorphin co-treated with 4-(5-benzo(1,3)dioxol-5-yl-4-pyridin-2-yl-1H-imidazol-2-yl)benzamide] results in decreased expression of TJP3 mRNA (PMID 27188386)
- [NOG protein co-treated with the compound co-treated with dorsomorphin co-treated with 4-(5-benzo(1,3)dioxol-5-yl-4-pyridin-2-yl-1H-imidazol-2-yl)benzamide] results in decreased expression of TKFC mRNA (PMID 27188386)
- [NOG protein co-treated with the compound co-treated with dorsomorphin co-treated with 4-(5-benzo(1,3)dioxol-5-yl-4-pyridin-2-yl-1H-imidazol-2-yl)benzamide] results in decreased expression of TLCD5 mRNA (PMID 27188386)
- [NOG protein co-treated with the compound co-treated with dorsomorphin co-treated with 4-(5-benzo(1,3)dioxol-5-yl-4-pyridin-2-yl-1H-imidazol-2-yl)benzamide] results in decreased expression of TLE3 mRNA (PMID 27188386)
- [NOG protein co-treated with the compound co-treated with dorsomorphin co-treated with 4-(5-benzo(1,3)dioxol-5-yl-4-pyridin-2-yl-1H-imidazol-2-yl)benzamide] results in decreased expression of TLE4 mRNA (PMID 27188386)
- [NOG protein co-treated with the compound co-treated with dorsomorphin co-treated with 4-(5-benzo(1,3)dioxol-5-yl-4-pyridin-2-yl-1H-imidazol-2-yl)benzamide] results in decreased expression of TLK2 mRNA (PMID 27188386)
- [NOG protein co-treated with the compound co-treated with dorsomorphin co-treated with 4-(5-benzo(1,3)dioxol-5-yl-4-pyridin-2-yl-1H-imidazol-2-yl)benzamide] results in decreased expression of TLL2 mRNA (PMID 27188386)
- [NOG protein co-treated with the compound co-treated with dorsomorphin co-treated with 4-(5-benzo(1,3)dioxol-5-yl-4-pyridin-2-yl-1H-imidazol-2-yl)benzamide] results in decreased expression of TMC7 mRNA (PMID 27188386)
- [NOG protein co-treated with the compound co-treated with dorsomorphin co-treated with 4-(5-benzo(1,3)dioxol-5-yl-4-pyridin-2-yl-1H-imidazol-2-yl)benzamide] results in decreased expression of TMCC3 mRNA (PMID 27188386)
- [NOG protein co-treated with the compound co-treated with dorsomorphin co-treated with 4-(5-benzo(1,3)dioxol-5-yl-4-pyridin-2-yl-1H-imidazol-2-yl)benzamide] results in decreased expression of TMCO5B mRNA (PMID 27188386)
- [NOG protein co-treated with the compound co-treated with dorsomorphin co-treated with 4-(5-benzo(1,3)dioxol-5-yl-4-pyridin-2-yl-1H-imidazol-2-yl)benzamide] results in decreased expression of TMCO6 mRNA (PMID 27188386)
- [NOG protein co-treated with the compound co-treated with dorsomorphin co-treated with 4-(5-benzo(1,3)dioxol-5-yl-4-pyridin-2-yl-1H-imidazol-2-yl)benzamide] results in decreased expression of TMED8 mRNA (PMID 27188386)
- [NOG protein co-treated with the compound co-treated with dorsomorphin co-treated with 4-(5-benzo(1,3)dioxol-5-yl-4-pyridin-2-yl-1H-imidazol-2-yl)benzamide] results in decreased expression of TMEM108 mRNA (PMID 27188386)
- [NOG protein co-treated with the compound co-treated with dorsomorphin co-treated with 4-(5-benzo(1,3)dioxol-5-yl-4-pyridin-2-yl-1H-imidazol-2-yl)benzamide] results in decreased expression of TMEM121B mRNA (PMID 27188386)
- [NOG protein co-treated with the compound co-treated with dorsomorphin co-treated with 4-(5-benzo(1,3)dioxol-5-yl-4-pyridin-2-yl-1H-imidazol-2-yl)benzamide] results in decreased expression of TMEM132E mRNA (PMID 27188386)
- [NOG protein co-treated with the compound co-treated with dorsomorphin co-treated with 4-(5-benzo(1,3)dioxol-5-yl-4-pyridin-2-yl-1H-imidazol-2-yl)benzamide] results in decreased expression of TMEM150C mRNA (PMID 27188386)
- [NOG protein co-treated with the compound co-treated with dorsomorphin co-treated with 4-(5-benzo(1,3)dioxol-5-yl-4-pyridin-2-yl-1H-imidazol-2-yl)benzamide] results in decreased expression of TMEM158 mRNA (PMID 27188386)
- [NOG protein co-treated with the compound co-treated with dorsomorphin co-treated with 4-(5-benzo(1,3)dioxol-5-yl-4-pyridin-2-yl-1H-imidazol-2-yl)benzamide] results in decreased expression of TMEM161B-DT mRNA (PMID 27188386)
- [NOG protein co-treated with the compound co-treated with dorsomorphin co-treated with 4-(5-benzo(1,3)dioxol-5-yl-4-pyridin-2-yl-1H-imidazol-2-yl)benzamide] results in decreased expression of TMEM163 mRNA (PMID 27188386)
- [NOG protein co-treated with the compound co-treated with dorsomorphin co-treated with 4-(5-benzo(1,3)dioxol-5-yl-4-pyridin-2-yl-1H-imidazol-2-yl)benzamide] results in decreased expression of TMEM169 mRNA (PMID 27188386)
- [NOG protein co-treated with the compound co-treated with dorsomorphin co-treated with 4-(5-benzo(1,3)dioxol-5-yl-4-pyridin-2-yl-1H-imidazol-2-yl)benzamide] results in decreased expression of TMEM185B mRNA (PMID 27188386)
- [NOG protein co-treated with the compound co-treated with dorsomorphin co-treated with 4-(5-benzo(1,3)dioxol-5-yl-4-pyridin-2-yl-1H-imidazol-2-yl)benzamide] results in decreased expression of TMEM18 mRNA (PMID 27188386)
- [NOG protein co-treated with the compound co-treated with dorsomorphin co-treated with 4-(5-benzo(1,3)dioxol-5-yl-4-pyridin-2-yl-1H-imidazol-2-yl)benzamide] results in decreased expression of TMEM209 mRNA (PMID 27188386)
- [NOG protein co-treated with the compound co-treated with dorsomorphin co-treated with 4-(5-benzo(1,3)dioxol-5-yl-4-pyridin-2-yl-1H-imidazol-2-yl)benzamide] results in decreased expression of TMEM231 mRNA (PMID 27188386)
- [NOG protein co-treated with the compound co-treated with dorsomorphin co-treated with 4-(5-benzo(1,3)dioxol-5-yl-4-pyridin-2-yl-1H-imidazol-2-yl)benzamide] results in decreased expression of TMEM35A mRNA (PMID 27188386)
- [NOG protein co-treated with the compound co-treated with dorsomorphin co-treated with 4-(5-benzo(1,3)dioxol-5-yl-4-pyridin-2-yl-1H-imidazol-2-yl)benzamide] results in decreased expression of TMEM42 mRNA (PMID 27188386)
- [NOG protein co-treated with the compound co-treated with dorsomorphin co-treated with 4-(5-benzo(1,3)dioxol-5-yl-4-pyridin-2-yl-1H-imidazol-2-yl)benzamide] results in decreased expression of TMEM44 mRNA (PMID 27188386)
- [NOG protein co-treated with the compound co-treated with dorsomorphin co-treated with 4-(5-benzo(1,3)dioxol-5-yl-4-pyridin-2-yl-1H-imidazol-2-yl)benzamide] results in decreased expression of TMEM45A mRNA (PMID 27188386)
- [NOG protein co-treated with the compound co-treated with dorsomorphin co-treated with 4-(5-benzo(1,3)dioxol-5-yl-4-pyridin-2-yl-1H-imidazol-2-yl)benzamide] results in decreased expression of TMEM52 mRNA (PMID 27188386)
- [NOG protein co-treated with the compound co-treated with dorsomorphin co-treated with 4-(5-benzo(1,3)dioxol-5-yl-4-pyridin-2-yl-1H-imidazol-2-yl)benzamide] results in decreased expression of TMEM74 mRNA (PMID 27188386)
- [NOG protein co-treated with the compound co-treated with dorsomorphin co-treated with 4-(5-benzo(1,3)dioxol-5-yl-4-pyridin-2-yl-1H-imidazol-2-yl)benzamide] results in decreased expression of TMPO-AS1 mRNA (PMID 27188386)
- [NOG protein co-treated with the compound co-treated with dorsomorphin co-treated with 4-(5-benzo(1,3)dioxol-5-yl-4-pyridin-2-yl-1H-imidazol-2-yl)benzamide] results in decreased expression of TMPO mRNA (PMID 27188386)
- [NOG protein co-treated with the compound co-treated with dorsomorphin co-treated with 4-(5-benzo(1,3)dioxol-5-yl-4-pyridin-2-yl-1H-imidazol-2-yl)benzamide] results in decreased expression of TMSB15A mRNA (PMID 27188386)
- [NOG protein co-treated with the compound co-treated with dorsomorphin co-treated with 4-(5-benzo(1,3)dioxol-5-yl-4-pyridin-2-yl-1H-imidazol-2-yl)benzamide] results in decreased expression of TMTC4 mRNA (PMID 27188386)
- [NOG protein co-treated with the compound co-treated with dorsomorphin co-treated with 4-(5-benzo(1,3)dioxol-5-yl-4-pyridin-2-yl-1H-imidazol-2-yl)benzamide] results in decreased expression of TNFRSF19 mRNA (PMID 27188386)
- [NOG protein co-treated with the compound co-treated with dorsomorphin co-treated with 4-(5-benzo(1,3)dioxol-5-yl-4-pyridin-2-yl-1H-imidazol-2-yl)benzamide] results in decreased expression of TNFSF11 mRNA (PMID 27188386)
- [NOG protein co-treated with the compound co-treated with dorsomorphin co-treated with 4-(5-benzo(1,3)dioxol-5-yl-4-pyridin-2-yl-1H-imidazol-2-yl)benzamide] results in decreased expression of TNNI3 mRNA (PMID 27188386)
- [NOG protein co-treated with the compound co-treated with dorsomorphin co-treated with 4-(5-benzo(1,3)dioxol-5-yl-4-pyridin-2-yl-1H-imidazol-2-yl)benzamide] results in decreased expression of TNNT1 mRNA (PMID 27188386)
- [NOG protein co-treated with the compound co-treated with dorsomorphin co-treated with 4-(5-benzo(1,3)dioxol-5-yl-4-pyridin-2-yl-1H-imidazol-2-yl)benzamide] results in decreased expression of TNRC6A mRNA (PMID 27188386)
- [NOG protein co-treated with the compound co-treated with dorsomorphin co-treated with 4-(5-benzo(1,3)dioxol-5-yl-4-pyridin-2-yl-1H-imidazol-2-yl)benzamide] results in decreased expression of TNRC6C mRNA (PMID 27188386)
- [NOG protein co-treated with the compound co-treated with dorsomorphin co-treated with 4-(5-benzo(1,3)dioxol-5-yl-4-pyridin-2-yl-1H-imidazol-2-yl)benzamide] results in decreased expression of TOB1-AS1 mRNA (PMID 27188386)
- [NOG protein co-treated with the compound co-treated with dorsomorphin co-treated with 4-(5-benzo(1,3)dioxol-5-yl-4-pyridin-2-yl-1H-imidazol-2-yl)benzamide] results in decreased expression of TOP2A mRNA (PMID 27188386)
- [NOG protein co-treated with the compound co-treated with dorsomorphin co-treated with 4-(5-benzo(1,3)dioxol-5-yl-4-pyridin-2-yl-1H-imidazol-2-yl)benzamide] results in decreased expression of TOX2 mRNA (PMID 27188386)
- [NOG protein co-treated with the compound co-treated with dorsomorphin co-treated with 4-(5-benzo(1,3)dioxol-5-yl-4-pyridin-2-yl-1H-imidazol-2-yl)benzamide] results in decreased expression of TOX3 mRNA (PMID 27188386)
- [NOG protein co-treated with the compound co-treated with dorsomorphin co-treated with 4-(5-benzo(1,3)dioxol-5-yl-4-pyridin-2-yl-1H-imidazol-2-yl)benzamide] results in decreased expression of TPBG mRNA (PMID 27188386)
- [NOG protein co-treated with the compound co-treated with dorsomorphin co-treated with 4-(5-benzo(1,3)dioxol-5-yl-4-pyridin-2-yl-1H-imidazol-2-yl)benzamide] results in decreased expression of TPD52 mRNA (PMID 27188386)
- [NOG protein co-treated with the compound co-treated with dorsomorphin co-treated with 4-(5-benzo(1,3)dioxol-5-yl-4-pyridin-2-yl-1H-imidazol-2-yl)benzamide] results in decreased expression of TPR mRNA (PMID 27188386)
- [NOG protein co-treated with the compound co-treated with dorsomorphin co-treated with 4-(5-benzo(1,3)dioxol-5-yl-4-pyridin-2-yl-1H-imidazol-2-yl)benzamide] results in decreased expression of TRA2B mRNA (PMID 27188386)
- [NOG protein co-treated with the compound co-treated with dorsomorphin co-treated with 4-(5-benzo(1,3)dioxol-5-yl-4-pyridin-2-yl-1H-imidazol-2-yl)benzamide] results in decreased expression of TRAF3IP2-AS1 mRNA (PMID 27188386)
- [NOG protein co-treated with the compound co-treated with dorsomorphin co-treated with 4-(5-benzo(1,3)dioxol-5-yl-4-pyridin-2-yl-1H-imidazol-2-yl)benzamide] results in decreased expression of TRAPPC11 mRNA (PMID 27188386)
- [NOG protein co-treated with the compound co-treated with dorsomorphin co-treated with 4-(5-benzo(1,3)dioxol-5-yl-4-pyridin-2-yl-1H-imidazol-2-yl)benzamide] results in decreased expression of TRAPPC6A mRNA (PMID 27188386)
- [NOG protein co-treated with the compound co-treated with dorsomorphin co-treated with 4-(5-benzo(1,3)dioxol-5-yl-4-pyridin-2-yl-1H-imidazol-2-yl)benzamide] results in decreased expression of TRDMT1 mRNA (PMID 27188386)
- [NOG protein co-treated with the compound co-treated with dorsomorphin co-treated with 4-(5-benzo(1,3)dioxol-5-yl-4-pyridin-2-yl-1H-imidazol-2-yl)benzamide] results in decreased expression of TRERF1 mRNA (PMID 27188386)
- [NOG protein co-treated with the compound co-treated with dorsomorphin co-treated with 4-(5-benzo(1,3)dioxol-5-yl-4-pyridin-2-yl-1H-imidazol-2-yl)benzamide] results in decreased expression of TRIB1 mRNA (PMID 27188386)
- [NOG protein co-treated with the compound co-treated with dorsomorphin co-treated with 4-(5-benzo(1,3)dioxol-5-yl-4-pyridin-2-yl-1H-imidazol-2-yl)benzamide] results in decreased expression of TRIL mRNA (PMID 27188386)
- [NOG protein co-treated with the compound co-treated with dorsomorphin co-treated with 4-(5-benzo(1,3)dioxol-5-yl-4-pyridin-2-yl-1H-imidazol-2-yl)benzamide] results in decreased expression of TRIM14 mRNA (PMID 27188386)
- [NOG protein co-treated with the compound co-treated with dorsomorphin co-treated with 4-(5-benzo(1,3)dioxol-5-yl-4-pyridin-2-yl-1H-imidazol-2-yl)benzamide] results in decreased expression of TRIM16L mRNA (PMID 27188386)
- [NOG protein co-treated with the compound co-treated with dorsomorphin co-treated with 4-(5-benzo(1,3)dioxol-5-yl-4-pyridin-2-yl-1H-imidazol-2-yl)benzamide] results in decreased expression of TRIM2 mRNA (PMID 27188386)
- [NOG protein co-treated with the compound co-treated with dorsomorphin co-treated with 4-(5-benzo(1,3)dioxol-5-yl-4-pyridin-2-yl-1H-imidazol-2-yl)benzamide] results in decreased expression of TRIM36 mRNA (PMID 27188386)
- [NOG protein co-treated with the compound co-treated with dorsomorphin co-treated with 4-(5-benzo(1,3)dioxol-5-yl-4-pyridin-2-yl-1H-imidazol-2-yl)benzamide] results in decreased expression of TRMT1L mRNA (PMID 27188386)
- [NOG protein co-treated with the compound co-treated with dorsomorphin co-treated with 4-(5-benzo(1,3)dioxol-5-yl-4-pyridin-2-yl-1H-imidazol-2-yl)benzamide] results in decreased expression of TRPC4 mRNA (PMID 27188386)
- [NOG protein co-treated with the compound co-treated with dorsomorphin co-treated with 4-(5-benzo(1,3)dioxol-5-yl-4-pyridin-2-yl-1H-imidazol-2-yl)benzamide] results in decreased expression of TRPM4 mRNA (PMID 27188386)
- [NOG protein co-treated with the compound co-treated with dorsomorphin co-treated with 4-(5-benzo(1,3)dioxol-5-yl-4-pyridin-2-yl-1H-imidazol-2-yl)benzamide] results in decreased expression of TSFM mRNA (PMID 27188386)
- [NOG protein co-treated with the compound co-treated with dorsomorphin co-treated with 4-(5-benzo(1,3)dioxol-5-yl-4-pyridin-2-yl-1H-imidazol-2-yl)benzamide] results in decreased expression of TSHZ2 mRNA (PMID 27188386)
- [NOG protein co-treated with the compound co-treated with dorsomorphin co-treated with 4-(5-benzo(1,3)dioxol-5-yl-4-pyridin-2-yl-1H-imidazol-2-yl)benzamide] results in decreased expression of TSPAN33 mRNA (PMID 27188386)
- [NOG protein co-treated with the compound co-treated with dorsomorphin co-treated with 4-(5-benzo(1,3)dioxol-5-yl-4-pyridin-2-yl-1H-imidazol-2-yl)benzamide] results in decreased expression of TSPOAP1-AS1 mRNA (PMID 27188386)
- [NOG protein co-treated with the compound co-treated with dorsomorphin co-treated with 4-(5-benzo(1,3)dioxol-5-yl-4-pyridin-2-yl-1H-imidazol-2-yl)benzamide] results in decreased expression of TSPOAP1 mRNA (PMID 27188386)
- [NOG protein co-treated with the compound co-treated with dorsomorphin co-treated with 4-(5-benzo(1,3)dioxol-5-yl-4-pyridin-2-yl-1H-imidazol-2-yl)benzamide] results in decreased expression of TTF1 mRNA (PMID 27188386)
- [NOG protein co-treated with the compound co-treated with dorsomorphin co-treated with 4-(5-benzo(1,3)dioxol-5-yl-4-pyridin-2-yl-1H-imidazol-2-yl)benzamide] results in decreased expression of TTLL6 mRNA (PMID 27188386)
- [NOG protein co-treated with the compound co-treated with dorsomorphin co-treated with 4-(5-benzo(1,3)dioxol-5-yl-4-pyridin-2-yl-1H-imidazol-2-yl)benzamide] results in decreased expression of TTYH1 mRNA (PMID 27188386)
- [NOG protein co-treated with the compound co-treated with dorsomorphin co-treated with 4-(5-benzo(1,3)dioxol-5-yl-4-pyridin-2-yl-1H-imidazol-2-yl)benzamide] results in decreased expression of TTYH2 mRNA (PMID 27188386)

Compound: Phenylmercuric Acetate (MeSH D010662)
